The Toxoplasm Pore-forming Peptide (TPP) Family (TC 1.A.148)
============================================================

Transporter Classification Database family. Class 1: Channels/Pores; subclass 1.A: α-Type Channels.

The Toxoplasm Pore-forming Peptide (TPP) Family The TPP family consists of a number of proteins characterized from Toxoplasma gondii that produce peptides that form pores in the membrane of the parasitophorous vacuole (Bitew et al. 2024). Four such proteins are designated Gra17, Gra23, Gra47 and Gra72. These proteins are all homologous (Bitew et al. 2024). T. gondii, an intracellular parasite, uses GRA proteins secreted from dense granule organelles to mediate nutrient flux across the parasitophorous vacuole membrane (PVM). GRA17 and GRA23 are known pore-forming proteins on the PVM involved in this process. Bitew et al. 2024 identified GRA72 as synthetically lethal with GRA17. Deleting GRA72 produced similar phenotypes to Δgra17 parasites, and computational predictions suggested it forms a pore. To understand how GRA72 functions, Bitew et al. 2024 performed immunoprecipitation experiments and identified GRA47 as an interactor of GRA72. Deletion of GRA47 resulted in an aberrant "bubble vacuole" morphology with reduced small molecule permeability, mirroring the phenotype observed in GRA17 and GRA72 knockouts. Structural predictions indicated that GRA47 and GRA72 form heptameric and hexameric pores, respectively, with conserved histidine residues lining the pore. Mutational analysis highlighted the critical role of these histidines for protein functionality. Validation through electrophysiology confirmed alterations in membrane conductance, corroborating their pore-forming capabilities. Furthermore, Δgra47 parasites and parasites expressing GRA47 with a histidine mutation had reduced in vitro proliferation and attenuated virulence in mice. These findings revealed important roles of GRA47 and GRA72 in regulating PVM permeability, thereby expanding the repertoire of potential therapeutic targets against Toxoplasma infections. The protein PIL98022.1 is of 476 aas with a hydrophobic N-terminal 200 residues followed by a 276aa hydrophilic domain.